N-Acetyl-beta-D-glucosaminyl-1,4-(N-acetyl-beta-D-glucosaminyl-1,2)-alpha-D-mannosyl-1,3-beta-D-mannosyl-R
KEGG compound C04943
Also called: 3-(2,4-Bis[N-acetyl-beta-D-glucosaminyl]-alpha-D-mannosyl)-beta-D-mannosyl-R

[Properties]
* Formula: C28H47N2O21R

[Reactions]
* UDP-N-acetyl-alpha-D-glucosamine + N-Acetyl-beta-D-glucosaminyl-1,2-alpha-D-mannosyl-1,3-(R1)-beta-D-mannosyl-R2 <=> UDP + N-Acetyl-beta-D-glucosaminyl-1,4-(N-acetyl-beta-D-glucosaminyl-1,2)-alpha-D-mannosyl-1,3-beta-D-mannosyl-R (R04662, EC 2.4.1.145)

[Comment]
* Generic compound in reaction hierarchy

[Cross-references]
* PubChem: 7484
